Pyrimethamine
KEGG compound C07391

Properties:
* Formula: C12H13ClN4
* Exact mass: 248.0829
* Mol weight: 248.71

Comment:
* Same as: D00488

Cross-references:
* CAS: 58-14-0
* PubChem: 9595
* ChEBI: 8673
* PDB-CCD: CP6[PDBj]
* J-GLOBAL: J4.589F
